bromotriethylstannane
Mus musculus, Comparative Toxicogenomics Database, MeSH C026405

Bromotriethylstannane results in increased expression of mRNA:
- Arg2, Tlr4 (PMID 33929904)

Bromotriethylstannane results in increased activity of protein:
- Casp1 (PMID 33929904)

Bromotriethylstannane results in increased secretion of protein:
- Tnf (PMID 33929904)

Interactions in context:
- bromotriethylstannane promotes the reaction [Lipopolysaccharides results in increased expression of ARG2 mRNA] (PMID 33929904)
- Lipopolysaccharides promotes the reaction [bromotriethylstannane results in increased expression of ARG2 mRNA] (PMID 33929904)
- bromotriethylstannane inhibits the reaction [lipopolysaccharide, Escherichia coli O111 B4 results in increased expression of IL10 mRNA] (PMID 33929904)
- bromotriethylstannane inhibits the reaction [lipopolysaccharide, Escherichia coli O111 B4 results in increased expression of IL1A mRNA] (PMID 33929904)
- [bromotriethylstannane co-treated with lipopolysaccharide, Escherichia coli O111 B4] results in increased expression of and results in increased secretion of IL1B protein (PMID 33929904)
- bromotriethylstannane inhibits the reaction [lipopolysaccharide, Escherichia coli O111 B4 results in increased expression of IL1B mRNA] (PMID 33929904)
- bromotriethylstannane inhibits the reaction [lipopolysaccharide, Escherichia coli O111 B4 results in decreased expression of P2RX7 mRNA] (PMID 33929904)
- lipopolysaccharide, Escherichia coli O111 B4 inhibits the reaction [bromotriethylstannane results in increased expression of TLR4 mRNA] (PMID 33929904)
- bromotriethylstannane inhibits the reaction [lipopolysaccharide, Escherichia coli O111 B4 results in increased secretion of TNF protein] (PMID 33929904)
- [bromotriethylstannane co-treated with lipopolysaccharide, Escherichia coli O111 B4] results in increased expression of TNFAIP3 mRNA (PMID 33929904)

Effects on cell and tissue processes:
- bromotriethylstannane results in decreased cellular metabolic process, in RAW 264.7 Cells (PMID 33929904)
- lipopolysaccharide, Escherichia coli O111 B4 affects the reaction [bromotriethylstannane results in decreased cellular metabolic process], in RAW 264.7 Cells (PMID 33929904)
- bromotriethylstannane results in decreased cellular respiration, in RAW 264.7 Cells (PMID 33929904)
- [bromotriethylstannane co-treated with lipopolysaccharide, Escherichia coli O111 B4] results in increased inflammasome complex, in RAW 264.7 Cells (PMID 33929904)
- bromotriethylstannane results in increased inflammasome complex, in RAW 264.7 Cells (PMID 33929904)
- bromotriethylstannane inhibits the reaction [lipopolysaccharide, Escherichia coli O111 B4 results in increased interleukin-1 receptor activity], in RAW 264.7 Cells (PMID 33929904)
- bromotriethylstannane affects nitric oxide metabolic process, in RAW 264.7 Cells (PMID 33929904)
- [bromotriethylstannane affects nitric oxide metabolic process] which results in increased abundance of Nitric Oxide, in RAW 264.7 Cells (PMID 33929904)
- bromotriethylstannane affects reactive oxygen species metabolic process, in RAW 264.7 Cells, Mitochondria (PMID 33929904)
- [bromotriethylstannane affects reactive oxygen species metabolic process] which results in decreased abundance of Reactive Oxygen Species, in RAW 264.7 Cells, Mitochondria (PMID 33929904)
- bromotriethylstannane affects regulation of mitochondrial membrane potential, in RAW 264.7 Cells, Mitochondria (PMID 33929904)
